Antimicrobial Peptides Mediate Apoptosis by Changing Mitochondrial Membrane Permeability
Antimicrobial Peptides Mediate Apoptosis by Changing Mitochondrial Membrane Permeability. Hongji Wang, et al. Int J Mol Sci. 2022 Nov;23(21):12732. PMC9653759, F1

Main apoptosis mechanisms induced by MOMP, MIMP, and MPT. (1) Bak/Bax aggregates and forms pores in the OMM. Cyt c, AIF, Smac, and other molecules leak from the pores. After a series of reactions, Cyt c, Apaf-1, and procaspase-9 assemble into apoptotic bodies and subsequently activate caspase-3. Caspase-3 inhibits inflammation and induces apoptosis. The released Smac can inhibit the antiapoptotic effect of XIAP. (2) MIMP occurs after MOMP. Under pathological conditions or in the absence of caspases, the cGAS-STING signaling pathway can be activated by mitochondrial DNA (mtDNA) and AIF to release IFN-β and other inflammatory factors, thus triggering inflammation. (3) Changes in intracellular ROS, Ca2+ concentration, or mitochondrial membrane potential depolarization can induce MPTP to remain open, leading to changes in both outer and inner mitochondrial membrane permeability. During MPT, Cyt c, AIF, Smac, and other molecules are released, inducing apoptosis in a caspase-3-dependent manner.

Automatic matches of the figure's words to Homo sapiens gene names (unchecked): BAX, XIAP, CGAS, IRF3
